Pathway: L-tryptophan biosynthesis
Organism: Pseudomonas savastanoi (Pseudomonas syringae pv. savastanoi)

Class: Amino-acid biosynthesis

Sub-pathway: L-tryptophan from chorismate
Step 1 of 5: Anthranilate synthase component 1, gene trpE, UniProt P21689, EC 4.1.3.27
  chorismate + L-glutamine = anthranilate + pyruvate + L-glutamate + H(+) [RHEA:21732]
  Cofactors: Mg(2+)
  Regulation: Feedback inhibited by tryptophan.
